Relations of Homo sapiens TRIT1 in Comparative Toxicogenomics Database, through Pathway Commons
This database curates links between chemicals and genes. Its gene-to-gene pairs are inferred by rule, often only because both genes are linked to the same chemical, so the cited papers may not show a direct effect.

TRIT1 is affected by Arsenic [PMID 25304211]; CGP 52608 [PMID 28238834]; FR900359 [PMID 37730182]; N(alpha)-methyl-L-tryptophan [PMID 31054353]; Resveratrol [PMID 23557933]; Selenium [PMID 19244175]; Vitamin E [PMID 19244175]; acetylsalicylic acid [PMID 11906190]; all-trans-retinoic acid [PMID 33167477]; atrazine [PMID 22378314]; benzo[a]pyrene [PMID 27901495]; bisphenol A [PMID 20678512, 25181051]; caffeine [PMID 35688186]; cobalt dichloride [PMID 19376846]; dicrotophos [PMID 28302478]; doxorubicin [PMID 29803840]; methylarsonous acid [PMID 24625837]; ozone [PMID 35430440]; paracetamol [PMID 25704631]; sulindac [PMID 11906190]; sunitinib [PMID 31533062]; valproic acid [PMID 23179753, 29154799].
TRIT1 is in a complex with RORA.